Summary diagram of specific metabolic pathways involved in Chinese yew seed germination
Insights from multi-omics integration into seed germination of Taxus chinensis var mairei. Lulu Chen, et al. Commun Biol. 2023;6(NA):931. PMC10495361, F6

a Pathway of biosynthesis of plant hormones. b Biosynthesis pathway of amino acids and aminoacyl-tRNA. c Biosynthesis pathway of plant secondary metabolites. d Biosynthesis pathway of lipids metabolism. e Pathway of carbohydrates metabolism, including glycolysis, oxidative and non-oxidative pentose phosphate pathway. f Diagram summary of glucose metabolism. Red and blue colour denotes upregulated and downregulated expression of enzymes or metabolites (G vs D).

Text mining of the figure suggests these Homo sapiens genes: FDPS, FDFT1, GGPS1, ACO1, SDHA, LPP, PSD, RPE
